# Goldmann-Favre syndrome
KEGG disease H02341
Category: Nervous system disease

Goldmann-Favre syndrome (GFS) is an autosomal recessive progressive retinal degeneration that develops due to a mutation in the NR2E3 gene, which has a role in the regulation of cone cell differentiation. GFS and enhanced S-cone syndrome represent two distinct entities on a spectrum of retinal degenerative disease caused by mutations in the same gene.

Genes:
- NR2E3 (nuclear receptor subfamily 2 group E member 3)

Classification:
- Human diseases in ICD-11 classification > 09 Diseases of the visual system > Disorders of the eyeball posterior segment > Disorders of the retina > 9B70  Inherited retinal dystrophies

Comment:
- Because appropriate ERG analyses demonstrated a relatively enhanced S-cone function in GFS patients, it was concluded that enhanced S-cone sensitivity syndrome and GFS were not distinct entities but simply two identifiable phenotypes in a wide spectrum of clinical expression of a same retinal degeneration.

Cross-references:
- ICD-11: 9B70
- MeSH: C564835
- OMIM: 268100

References:
- Schorderet DF and Escher P. NR2E3 mutations in enhanced S-cone sensitivity syndrome (ESCS), Goldmann-Favre syndrome (GFS), clumped pigmentary retinal degeneration (CPRD), and retinitis pigmentosa (RP). Hum Mutat 30:1475-85 (2009) doi:10.1002/humu.21096
- Ozates S et al. Goldmann-Favre Syndrome: Case Series. Turk J Ophthalmol 48:47-51 (2018) doi:10.4274/tjo.76158
